A KEGG ortholog group

Name of this ortholog: (+)-(1E,4E,6S,7R)-germacra-1(10),4-dien-6-ol synthase
KEGG ortholog K23024
EC: 4.2.3.166
